Chorismate biosynthesis in Clostridium botulinum (strain Okra / Type B1)

Class: Metabolic intermediate biosynthesis

Sub-pathway: chorismate from D-erythrose 4-phosphate and phosphoenolpyruvate
Step 3 of 7: 3-dehydroquinate dehydratase, gene aroQ (CLD_2739), UniProt B1IMQ1, EC 4.2.1.10
  3-dehydroquinate = 3-dehydroshikimate + H2O [RHEA:21096]
  Evidence for the pathway: by sequence model
Step 5 of 7: Shikimate kinase, gene aroK (CLD_2738), UniProt B1IMQ2, EC 2.7.1.71
  shikimate + ATP = 3-phosphoshikimate + ADP + H(+) [RHEA:13121]
  Cofactors: Mg(2+)
  Location: Cytoplasm
  Evidence for the pathway: by sequence model
